mmu-miR-34a-5p
Mus musculus, miRTarBase

Content: experimentally tested microRNA to target interactions; genes are those of the organism named

Repressed targets with strong evidence (21):
- Bcl2 (B cell leukemia/lymphoma 2): qRT-PCR, Western blot; PMID 19683563
- Trem2 (triggering receptor expressed on myeloid cells 2): Western blot; PMID 23778113
- Vegfb (vascular endothelial growth factor B): Northern blot, qRT-PCR, Western blot; PMID 24587330
- Foxp1 (forkhead box P1): Western blot; PMID 20598588, 32323814
- Sema4b (sema domain, immunoglobulin domain (Ig), transmembrane domain (TM) and short cytoplasmic domain, (semaphorin) 4B): Luciferase reporter assay, Northern blot, qRT-PCR, Western blot; Luciferase reporter assay, Northern blot, qRT-PCR, Western blot, HITS-CLIP; Luciferase reporter assay, Northern blot, qRT-PCR, Western blot, HITS-CLIP (site GGGAUUAAAGGCGUGUGCCACCACUGCCC, GGAUUAAAGGCGUGUGCCACCACU); PMID 23047694, 24587330, 21258322
- Slc22a12 (solute carrier family 22 (organic anion/cation transporter), member 12): qRT-PCR, Luciferase reporter assay (site CUCUGCUUGACUCCGCAUGCCA); PMID 25535087
- Actb (actin, beta): Luciferase reporter assay (site UCAGCCAGGCUGGCCUGUACACUGACUUGA); PMID 18835850
- Atg9a (autophagy related 9A): Immunoblot, Luciferase reporter assay; PMID 24973144
- Sirt1 (sirtuin 1): Immunocytochemistry, Immunohistochemistry, Luciferase reporter assay, qRT-PCR, Western blot; Luciferase reporter assay, qRT-PCR, Western blot (site GGACCATTACTGCCAGAG, GGACCAttTGACGcTgag); qRT-PCR, Western blot, Other, Northern blot, Immunocytochemistry, Immunohistochemistry, Luciferase reporter assay; PMID 25638533, 26935288, 21857907, 27889708, 24587330, 20424141; Luciferase reporter assay, Western blot; Luciferase reporter assay; PMID 28236278, 27889708
- Notch1 (notch 1): ELISA, Immunofluorescence, Luciferase reporter assay, qRT-PCR, Western blot (site UUUUCCACAGAAACACUGCCU); Luciferase reporter assay, Western blot, qRT-PCR; ELISA, Immunofluorescence, Luciferase reporter assay, qRT-PCR, Western blot, Northern blot (site AAACACUGCCU); ELISA, Immunofluorescence, Luciferase reporter assay, qRT-PCR, Western blot, Northern blot; PMID 22483937, 25123309, 27082152, 24587330
- Dll1 (delta like canonical Notch ligand 1): Luciferase reporter assay, qRT-PCR, Western blot; PMID 21931765
- Vcl (vinculin): Luciferase reporter assay, Northern blot, qRT-PCR, Western blot; PMID 23047694
- Tgif2 (TGFB-induced factor homeobox 2): Luciferase reporter assay, qRT-PCR, ; PMID 25043055
- Pofut1 (protein O-fucosyltransferase 1): Luciferase reporter assay, Northern blot, qRT-PCR, Western blot; PMID 23047694, 24587330
- Ppp1r10 (protein phosphatase 1, regulatory subunit 10): Northern blot, qRT-PCR, Western blot; PMID 24587330
- Syt1 (synaptotagmin I): Immunoblot, Luciferase reporter assay; PMID 24973144
- Wasf1 (WASP family, member 1): Luciferase reporter assay, qRT-PCR, Western blot; PMID 28363996
- Ccnd1 (cyclin D1): Northern blot, qRT-PCR, Western blot; PMID 24587330
- Fndc5 (fibronectin type III domain containing 5): Luciferase reporter assay, qRT-PCR, Western blot; PMID 27297797
- Gas1 (growth arrest specific 1): Immunohistochemistry, Luciferase reporter assay, qRT-PCR, Western blot (site UUUAAAAAAGCUCUGCACUGCCA); PMID 24560136
- Bcl6 (B cell leukemia/lymphoma 6): Luciferase reporter assay, Northern blot, qRT-PCR, Western blot; PMID 23047694

Weak evidence from HITS-CLIP, PMID 19536157 (1):
- Prex2 (phosphatidylinositol-3,4,5-trisphosphate-dependent Rac exchange factor 2)

Weak evidence from HITS-CLIP, PMID 21258322 (26):
Zfp446, Cercam, Slc35e2, Smco1, Rheb, Sgk3, Mbd4, Siral2, Pin1, Cenpl, Rab11b, Sco1, Ctsa, Phc3, Wipf2, Trmt10a, Zfp317, B3glct, Cd93, Ankrd28, Dusp11, Cnnm3, Bloc1s3, Trim36, Mapre1,
Epb42

Weak evidence from HITS-CLIP, PMID 23142080 (10):
Cemip Tbc1d2 Shisa7 Rgs17 Ubp1 Fyco1 Med22 Vps9d1 Ywhag St6galnac3

Weak evidence from HITS-CLIP, PMID 25083871 (2):
Dnase2a Mrm3

Weak evidence from qRT-PCR, PMID 32612530 (3):
- Foxp3 (forkhead box P3)
- Nos1 (nitric oxide synthase 1, neuronal)
- Csf1r (colony stimulating factor 1 receptor)
